# SLC25A4
Type: protein
Organism: Homo sapiens
Identifier: P12235
Protein name: ADP/ATP translocase 1

Curated causal relations that act on it:
1. TSPO2 (Translocator protein 2) up-regulates the activity of SLC25A4 by binding.
  Evidence (PMID 30061676; Homo sapiens, erythrocyte): Our results demonstrate the existence of a VDAC-TSPO2-ANT complex that mediates ATP release from RBCs. We previously demonstrated that the translocase protein TSPO2 together with the voltage-dependent anion channel (VDAC) and adenine nucleotide transporter (ANT) were involved in a membrane transport complex in human red blood cells (RBCs). . The present results show that TSPO ligands induce polymerization of VDAC, coupled to activation of ATP release by a supramolecular complex involving VDAC, TSPO2 and ANT.
2. PTPN11 (Tyrosine-protein phosphatase non-receptor type 11) down-regulates the activity of SLC25A4 by dephosphorylation.
  Evidence (PMID 29255148; Homo sapiens): Specifically, SHP2-mediated dephosphorylation of ANT1 at Tyr 191 is essential for mitochondrial homeostasis and mitigation of NLRP3 inflammasome activation. The interaction between SHP2 and ANT1 (Fig.  xref ), and the opposite effects of SHP2 and ANT1 shRNAs in the activation of NLRP3 inflammasome (Figs.  xref and xref ) raised the possibility that the SHP2 may inhibit ANT1 to suppress NLRP3 inflammasome activation. To further determine which tyrosine phosphorylation site of ANT1 is dephosphorylated by SHP2, we created the dephosphorylated mutant of ANT1, in which tyrosine was replaced with phenylalanine (Y to F mutation).